Regulated entity: HDAC5
Type: protein
Organism: Homo sapiens
Identifier: Q9UQL6
Protein name: Histone deacetylase 5

Curated causal relations that act on it:
- BCOR (BCL-6 corepressor) up-regulates the activity of HDAC5 by binding.
  Evidence (PMID 10898795; Homo sapiens, HEK-293 cell): BCoR can interact w Because HDACs appear to be involved in repression by an increasing number of transcriptional repressors, we tested whether BCoR can associate with HDACs. BCoR can interact with HDAC1, HDAC3, and HDAC-B/5 more strongly than with HDAC-A/4, HDAC-C, HDAC-D, and HDAC-E.
- BCORL1 (BCL-6 corepressor-like protein 1) up-regulates the activity of HDAC5 by binding.
  Evidence (PMID 17379597; Homo sapiens, HeLa cell): BCoR-L1 interacts with Class II HDACs, HDAC4, HDAC5, and HDAC7, suggesting that they are involved in its function as transcriptional corepressor.
- PRKACA (cAMP-dependent protein kinase catalytic subunit alpha) up-regulates the activity of HDAC5 by phosphorylation at Ser279 (KVAERRSsPLLRRKD).
  Evidence (PMID 22865920; Homo sapiens): PKA/Cdk5-mediated phosphorylation of HDAC5 at Ser279 within the NLS promotes nuclear localization of HDAC5 and interaction with the nuclear corepressor complex
- PRKD2 (Serine/threonine-protein kinase D2) up-regulates the activity of HDAC5 by phosphorylation at Ser259 (FPLRKTAsEPNLKVR), Ser498 (RPLSRTQsSPLPQSP).
  Evidence (PMID 18692497): Histone deacetylase (HDAC) 5 and 7, two members of the class II of classical HDAC [62], are in vivo substrates of PKD3 and PKD [63]. In response to a variety of signals, including phorbol esters, T cell receptor engagement, vascular endothelial growth factor and angiotensin stimulation, the activity of HDAC5 and 7 are regulated by a mechanism that involves PKD3 and PKD-mediated phosphorylation of the highly conserved Ser259 and Ser498 residues that are located in N-terminus of class II HDACs [63–67].
- PRKD3 (Serine/threonine-protein kinase D3) up-regulates the activity of HDAC5 by phosphorylation at Ser498 (RPLSRTQsSPLPQSP), Ser259 (FPLRKTAsEPNLKVR).
  Evidence (PMID 18692497): Histone deacetylase (HDAC) 5 and 7, two members of the class II of classical HDAC [62], are in vivo substrates of PKD3 and PKD [63]. In response to a variety of signals, including phorbol esters, T cell receptor engagement, vascular endothelial growth factor and angiotensin stimulation, the activity of HDAC5 and 7 are regulated by a mechanism that involves PKD3 and PKD-mediated phosphorylation of the highly conserved Ser259 and Ser498 residues that are located in N-terminus of class II HDACs [63–67].
- 14-3-3 (protein family: YWHAQ, YWHAB, SFN, YWHAG, YWHAE, YWHAZ, YWHAH) down-regulates HDAC5 by binding.
  Evidence (PMID 12058061; Homo sapiens, muscle, skeletal muscle): In the cytoplasm, 14-3-3 proteins bind the phosphorylated hdac5 and retain it in the cytosol.
- 6-(1,3-dioxo-2-benzo[de]isoquinolinyl)-N-hydroxyhexanamide (chemical) down-regulates the activity of HDAC5 by chemical inhibition.
  Evidence (PMID 20139990; in vitro): Collaboratively, we synthesized and assembled a panel of structurally-diverse small-molecule HDACi 1, 2, 7-20 that comprise most of the relevant literature-reported tool compounds and pharmaceutically developed clinical candidates (Supplementary Fig 3). We next conducted a high-throughput, precise profiling of HDACi potency against all Class I and II enzymes, in a miniaturized dose-ranging format (Supplementary Table 1).
- CUDC-101 (chemical) down-regulates the activity of HDAC5 by chemical inhibition.
  Evidence (PMID 20143778; in vitro): By incorporating histone deacetylase (HDAC) inhibitory functionality into the pharmacophore of the epidermal growth factor receptor (EGFR) and human epidermal growth factor receptor 2 (HER2) inhibitors, we synthesized a novel series of compounds with potent, multiacting HDAC, EGFR, and HER2 inhibition and identified 7-(4-(3-ethynylphenylamino)-7-methoxyquinazolin-6-yloxy)-N-hydroxyheptanamide 8 (CUDC-101) as a drug candidate, which is now in clinical development. 8 displays potent in vitro inhibitory activity against HDAC, EGFR, and HER2 with an IC(50) of 4.4, 2.4, and 15.7 nM, respectively.
- N-[4-[(hydroxyamino)-oxomethyl]phenyl]carbamic acid [6-(diethylaminomethyl)-2-naphthalenyl]methyl ester (chemical) down-regulates the activity of HDAC5 by chemical inhibition.
  Evidence (PMID 20139990; in vitro): Collaboratively, we synthesized and assembled a panel of structurally-diverse small-molecule HDACi 1, 2, 7-20 that comprise most of the relevant literature-reported tool compounds and pharmaceutically developed clinical candidates (Supplementary Fig 3). We next conducted a high-throughput, precise profiling of HDACi potency against all Class I and II enzymes, in a miniaturized dose-ranging format (Supplementary Table 1).
- N-hydroxy-3-[4-[[2-hydroxyethyl-[2-(1H-indol-3-yl)ethyl]amino]methyl]phenyl]-2-propenamide (chemical) down-regulates the activity of HDAC5 by chemical inhibition.
  Evidence (PMID 20139990; in vitro): Collaboratively, we synthesized and assembled a panel of structurally-diverse small-molecule HDACi 1, 2, 7-20 that comprise most of the relevant literature-reported tool compounds and pharmaceutically developed clinical candidates (Supplementary Fig 3). We next conducted a high-throughput, precise profiling of HDACi potency against all Class I and II enzymes, in a miniaturized dose-ranging format (Supplementary Table 1).
- belinostat (chemical) down-regulates the activity of HDAC5 by chemical inhibition.
  Evidence (PMID 20139990; in vitro): Collaboratively, we synthesized and assembled a panel of structurally-diverse small-molecule HDACi 1, 2, 7-20 that comprise most of the relevant literature-reported tool compounds and pharmaceutically developed clinical candidates (Supplementary Fig 3). We next conducted a high-throughput, precise profiling of HDACi potency against all Class I and II enzymes, in a miniaturized dose-ranging format (Supplementary Table 1).
- romidepsin (chemical) down-regulates the activity of HDAC5 by chemical inhibition.
  Evidence (PMID 20139990; in vitro): Collaboratively, we synthesized and assembled a panel of structurally-diverse small-molecule HDACi 1, 2, 7-20 that comprise most of the relevant literature-reported tool compounds and pharmaceutically developed clinical candidates (Supplementary Fig 3). We next conducted a high-throughput, precise profiling of HDACi potency against all Class I and II enzymes, in a miniaturized dose-ranging format (Supplementary Table 1).
- trichostatin A (chemical) down-regulates the activity of HDAC5 by chemical inhibition.
  Evidence (PMID 20139990; in vitro): Collaboratively, we synthesized and assembled a panel of structurally-diverse small-molecule HDACi 1, 2, 7-20 that comprise most of the relevant literature-reported tool compounds and pharmaceutically developed clinical candidates (Supplementary Fig 3). We next conducted a high-throughput, precise profiling of HDACi potency against all Class I and II enzymes, in a miniaturized dose-ranging format (Supplementary Table 1).
- vorinostat (chemical) down-regulates the activity of HDAC5 by chemical inhibition.
  Evidence (PMID 20139990; in vitro): Collaboratively, we synthesized and assembled a panel of structurally-diverse small-molecule HDACi 1, 2, 7-20 that comprise most of the relevant literature-reported tool compounds and pharmaceutically developed clinical candidates (Supplementary Fig 3). We next conducted a high-throughput, precise profiling of HDACi potency against all Class I and II enzymes, in a miniaturized dose-ranging format (Supplementary Table 1).
- AMPK (complex: PRKAB2, PRKAG1, PRKAA2, PRKAA1, PRKAG3, PRKAG2, PRKAB1) down-regulates HDAC5 by phosphorylation at Ser498 (RPLSRTQsSPLPQSP), Ser259 (FPLRKTAsEPNLKVR).
  Evidence (PMID 21892142; Homo sapiens): Another recently described set of transcriptional regulators targeted by ampk and its related family members across a range of eukaryotes are the class iia family of histone deacetylases (hdacs)
- AURKB (Aurora kinase B) down-regulates HDAC5 by phosphorylation at Ser278 (QKVAERRsSPLLRRK).
  Evidence (PMID 22865920; Homo sapiens): We define the precise site of aurb-mediated phosphorylation as a conserved serine within the nuclear localization signals of hdac4, hdac5, and hdac9 at ser265, ser278, and ser242, respectivelyduring mitosis, aurb-mediated phosphorylation may localize class iia hdacs to a phosphorylation gradient at the spindle midzone, permitting temporal and spatial regulatory mechanisms altering hdac protein interactions
- CAMK1 (Calcium/calmodulin-dependent protein kinase type 1) down-regulates HDAC5 by phosphorylation at Ser259 (FPLRKTAsEPNLKVR), Ser498 (RPLSRTQsSPLPQSP).
  Evidence (PMID 11114197; Homo sapiens, muscle): Camk phosphorylates serines -259 and -498 in hdac5, which subsequently serve as docking sites for 14-3-3. Our studies suggest that 14-3-3 binding to hdac5 is required for camk-dependent disruption of mef2hdac complexes and nuclear export of hdac5, and implicate 14-3-3 as a signal-dependent regulator of muscle cell differentiation.
- CAMK2G (Calcium/calmodulin-dependent protein kinase type II subunit gamma) down-regulates HDAC5 by phosphorylation at Ser498 (RPLSRTQsSPLPQSP), Ser259 (FPLRKTAsEPNLKVR).
  Evidence (PMID 11114197; Homo sapiens, muscle): Camk phosphorylates serines -259 and -498 in hdac5, which subsequently serve as docking sites for 14-3-3. Our studies suggest that 14-3-3 binding to hdac5 is required for camk-dependent disruption of mef2hdac complexes and nuclear export of hdac5, and implicate 14-3-3 as a signal-dependent regulator of muscle cell differentiation.
- CAMK4 (Calcium/calmodulin-dependent protein kinase type IV) down-regulates HDAC5 by phosphorylation at Ser498 (RPLSRTQsSPLPQSP), Ser259 (FPLRKTAsEPNLKVR).
  Evidence (PMID 11114197; Homo sapiens, muscle): Camk phosphorylates serines -259 and -498 in hdac5, which subsequently serve as docking sites for 14-3-3. Our studies suggest that 14-3-3 binding to hdac5 is required for camk-dependent disruption of mef2hdac complexes and nuclear export of hdac5, and implicate 14-3-3 as a signal-dependent regulator of muscle cell differentiation.Recently, camkiv, a calcium-calmodulindependent protein kinase, was also shown to activate mef2s by dissociating class ii histone deacetylases (e.g., Hdac5) from mef2s, thus relieving the transcriptional repressive effect of hdacs.
  Evidence (PMID 12058061; Homo sapiens, muscle, skeletal muscle): Recently, camkiv, a calcium-calmodulindependent protein kinase, was also shown to activate mef2s by dissociating class ii histone deacetylases (e.g., Hdac5) from mef2s, thus relieving the transcriptional repressive effect of hdacs.
- DYRK1B (Dual specificity tyrosine-phosphorylation-regulated kinase 1B) down-regulates the activity of HDAC5 by phosphorylation at Ser279 (KVAERRSsPLLRRKD).
  Evidence (PMID 15546868; Mus musculus): Mirk activated mef2 not through direct phosphorylation of mef2 but by phosphorylation of its inhibitors, the class ii histone deacetylases (hdacs). Mef2 is sequestered by class ii hdacs such as hdac5 and mef2-interacting transcriptional repressor (mitr). Mirk antagonized the inhibition of mef2c by mitr, whereas kinase-inactive mirk was ineffective. Mirk phosphorylates class ii hdacs at a conserved site within the nuclear localization region, reducing their nuclear accumulation in a dose-dependent and kinase-dependent mannermirk phosphorylates hdac5 at ser-279
- GRK5 (G protein-coupled receptor kinase 5) down-regulates the activity of HDAC5 by phosphorylation.
  Evidence (PMID 23658733; Homo sapiens): GRK5 phosphorylates and promotes the nuclear export of the histone deacetylase, HDAC5.
- PRKAA1 (5'-AMP-activated protein kinase catalytic subunit alpha-1) down-regulates HDAC5 by phosphorylation at Ser498 (RPLSRTQsSPLPQSP), Ser259 (FPLRKTAsEPNLKVR); acting in AMPK.
  Evidence (PMID 21892142; Homo sapiens): Another recently described set of transcriptional regulators targeted by ampk and its related family members across a range of eukaryotes are the class iia family of histone deacetylases (hdacs)
- PRKCA (Protein kinase C alpha type) down-regulates the activity of HDAC5 by phosphorylation at Ser498 (RPLSRTQsSPLPQSP), Ser259 (FPLRKTAsEPNLKVR).
  Evidence (PMID 15367659; Rattus norvegicus, cardiac muscle fiber): We also demonstrate that protein kinase D (PKD), a downstream effector of PKC, directly phosphorylates HDAC5 and stimulates its nuclear export.   Finally, we assessed the ability of PKD to phosphorylate HDAC5 in cells by employing an antibody that specifically recognizes HDAC5 that has been phosphorylated at serine 259. HDAC5 was basally phosphorylated at serine 259, and phosphorylation at this site was dramatically increased by coexpression of constitutively active PKD S/E
- PRKCD (Protein kinase C delta type) down-regulates the activity of HDAC5 by phosphorylation at Ser259 (FPLRKTAsEPNLKVR), Ser498 (RHRPLSRtQSSPLPQ).
  Evidence (PMID 18332134; Homo sapiens): In this report, we show that VEGF stimulates PKD-dependent phosphorylation of HDAC5 at Ser259/498residues in ECs, which leads to HDAC5 nuclear exclusion and myocyte enhancer factor-2 (MEF2) transcriptional activation.
- PRKD1 (Serine/threonine-protein kinase D1) down-regulates the activity of HDAC5 by phosphorylation at Ser259 (FPLRKTAsEPNLKVR).
  Evidence (PMID 15367659; Chlorocebus aethiops, COS cell): Here, we demonstrate that signaling by protein kinase C (PKC) is sufficient and, in some cases, necessary to drive nuclear export of class II HDAC5 in cardiomyocytes.
- PRKD1 (Serine/threonine-protein kinase D1) down-regulates HDAC5 by phosphorylation at Ser498 (RPLSRTQsSPLPQSP).
  Evidence (PMID 22865920; Homo sapiens): When phosphorylated by camk/pkd, class iia hdacs bind 14-3-3 chaperone proteins, which facilitates their nuclear export, thereby relieving hdac-mediated transcriptional repression.